Automatic matches of the figure's words to Homo sapiens gene names (unchecked): TNF, FADD, MDM2, BCL2, BAX, MTOR

Caption: Importance and regulation of tumor suppressor p53 pathway in the regulation of cancer. p53 protein plays an essential role in coordinating with a complex signaling network which regulate aberrant cell proliferation and growth. Normally, p53 has preserved at low steady-state levels with crucial regulation of two proteins, murine double minute 2 (MDM2) as well as MDMX. MDM2 mediates an attachment of ubiquitin (Ub)-mediated proteasomal degradation. Exposure to ultraviolet (UV) light and ionizing radiation activate several kinases and damaging stressors. Oncogenes overexpression has been found to stimulate the production of alternative reading frame (ARF), p14ARF in human and p19ARF in mouse, which binds to MDM2 as well as stabilizes p53. Activation of p53 protein has been targeted to transactivate numerous gene expressions depending on the stressors and the cell type which significantly control either DNA repair, cell cycle arrest, senescence, apoptosis, mitochondrion regulation, autophagy, and angiogenesis.
Paper: p53 Modulation of Autophagy Signaling in Cancer Therapies: Perspectives Mechanism and Therapeutic Targets. Md Ataur Rahman, et al. Front Cell Dev Biol. 2022;10:761080. PMC8827382, F1
Pathway figure: p53 Modulation of Autophagy Signaling in Cancer Therapies: Perspectives Mechanism and Therapeutic Targets
